Compound: Allocholic acid
KEGG compound C17737
Also called: Allocholate; 3alpha,7alpha,12alpha-Trihydroxy-5alpha-cholanoic acid

Properties:
Formula: C24H40O5
Exact mass: 408.2876
Mol weight: 408.57

Pathways:
Secondary bile acid biosynthesis (map00121)

Classification:
Lipids > ST  Sterol lipids > ST04 Bile acids and derivatives > ST0401 C24 bile acids, alcohols, and derivatives

Cross-references:
CAS: 2464-18-8
PubChem: 96024066
LIPIDMAPS: LMST04010092
NIKKAJI: J14.831H
